Organism: Gallus gallus

Steps in order:

1. Binding of Pol eta to a DNA template containing a lesion
damaged DNA substrate + Pol eta -> Pol eta -DNA damage complex
Takes place in: nucleoplasm
Pol eta binds to damaged DNA in the nucleus (Kawamoto et al. 2005).
Where:
  Pol eta -DNA damage complex = complex of damaged DNA substrate, Pol eta
Evidence (PubMed): 16337602
Next: step 2

2. Insertion of correct bases opposite to the lesion by Pol eta
Pol eta -DNA damage complex -> Pol eta:lesioned DNA template inserted with correct base complement
Takes place in: nucleoplasm
Enzyme or catalyst: Pol eta, DNA polymerase activity
Polymerase eta inserts the correct base in the complement strand opposite the template DNA lesion (Kawamoto et al. 2005).
Where:
  Pol eta:lesioned DNA template inserted with correct base complement = complex of Pol eta, damaged DNA substrate inserted with correct base complement
Evidence (PubMed): 16337602
Next: step 3

3. Elongation by Pol eta
Pol eta:lesioned DNA template inserted with correct base complement -> Elongated DNA template with bypassed lesion + Pol eta
Takes place in: nucleoplasm
Enzyme or catalyst: Pol eta, DNA polymerase activity
Polymerase eta-mediated DNA replication continues past the DNA template lesion (Kawamoto et al. 2005).
Evidence (PubMed): 16337602

Members (1): pol eta

Pathway: Translesion synthesis by Pol eta
Reactome R-GGA-353382; GO: translesion synthesis (GO:0019985)

Part of: Translesion synthesis by DNA polymerases bypassing lesion on DNA template

Chicken B lymphocyte precursors and DT40 cells diversify their immunoglobulin variable (IgV) genes through homologous recombination (HR) mediated Ig gene conversion. DNA polymerase eta (Pol eta, POLH) is an error prone translesion DNA polymerase that can bypass UV damage induced lesions and that is also involved in IgV hypermutation. Pol eta-deficient chicken cells exhibit hypersensitivity to UV similar to that seen in human patients with xeroderma pigmentosum due to Pol eta deficiency (XP-V). Remarkably, Pol eta cells showed a significant decrease in the frequency of both Ig gene conversion and double strand break induced HR when compared to wild type cells, with these defects being reversed by complementation with human Pol eta. Current evidence therefore suggests that Pol eta has roles in both HR-mediated DNA repair and translesion DNA synthesis (Kawamoto et al. 2005).
Evidence (PubMed): 16337602